Regulated entity: SYK
Type: protein
Organism: Homo sapiens
Identifier: P43405
Protein name: Tyrosine-protein kinase SYK

Curated causal relations that act on it:
1. BCR-Dk (complex: Immunoglobulin delta heavy chain, Immunoglobulin kappa light chain, CD79A, CD79B) up-regulates the activity of SYK by binding.
  Evidence (PMID 32323266; Homo sapiens): The tyrosine phosphorylation of the ITAM of CD79 promotes the activation of the non-SRC family tyrosine kinase, spleen tyrosine kinase (SYK), which becomes a key part of a signalosome formed by many other kinases and adaptor proteins. The SYK which is recruited to the phosphorylated CD79- ITAM facilitates the complex formation of B-cell linker protein (BLNK), leading to activation of Bruton's tyrosine kinase (BTK).
2. BCR-Dl (complex: Immunoglobulin delta heavy chain, Immunoglobulin lambda-1 light chain, CD79A, CD79B) up-regulates the activity of SYK by binding.
  Evidence (PMID 32323266; Homo sapiens): The tyrosine phosphorylation of the ITAM of CD79 promotes the activation of the non-SRC family tyrosine kinase, spleen tyrosine kinase (SYK), which becomes a key part of a signalosome formed by many other kinases and adaptor proteins. The SYK which is recruited to the phosphorylated CD79- ITAM facilitates the complex formation of B-cell linker protein (BLNK), leading to activation of Bruton's tyrosine kinase (BTK).
3. BCR-Mk (complex: Immunoglobulin mu heavy chain, Immunoglobulin kappa light chain, CD79A, CD79B) up-regulates the activity of SYK by binding.
  Evidence (PMID 32323266; Homo sapiens, B-lymphocyte): The tyrosine phosphorylation of the ITAM of CD79 promotes the activation of the non-SRC family tyrosine kinase, spleen tyrosine kinase (SYK), which becomes a key part of a signalosome formed by many other kinases and adaptor proteins. The SYK which is recruited to the phosphorylated CD79- ITAM facilitates the complex formation of B-cell linker protein (BLNK), leading to activation of Bruton's tyrosine kinase (BTK).
4. BCR-Ml (complex: Immunoglobulin mu heavy chain, Immunoglobulin lambda-1 light chain, CD79A, CD79B) up-regulates the activity of SYK by binding.
  Evidence (PMID 32323266; Homo sapiens): The tyrosine phosphorylation of the ITAM of CD79 promotes the activation of the non-SRC family tyrosine kinase, spleen tyrosine kinase (SYK), which becomes a key part of a signalosome formed by many other kinases and adaptor proteins. The SYK which is recruited to the phosphorylated CD79- ITAM facilitates the complex formation of B-cell linker protein (BLNK), leading to activation of Bruton's tyrosine kinase (BTK).
5. FCRL3 (Fc receptor-like protein 3) up-regulates the activity of SYK by binding.
  Evidence (PMID 12051764; in vitro): Tyrosine phosphorylation of SPAP2a by c-Src and in vitro. Tyrosine-phosphorylated SPAP2 is specifically associated with SH2 domain-containing tyrosine kinases Syk and Zap70 and SH2 domain-containing tyrosine phosphatases SHP-1 and SHP-2. Site-specific mutagenesis studies revealed that tyrosyl residues 650 and 662 embedded in the ITIMs are responsible for the binding of Syk and Zap70 while tyrosyl residues 692 and 722 embedded in the ITIMs are involved in interactions with SHP-1 and SHP-2.
6. VAV1 (Proto-oncogene vav) up-regulates SYK by binding.
  Evidence (PMID 11331248; Homo sapiens): Vav interacts with the tyrosine kinase syk
7. ABL1 (Tyrosine-protein kinase ABL1) up-regulates the activity of SYK by phosphorylation at Tyr352 (TEVYESPyADPEEIR).
  Evidence (PMID 23100514; Homo sapiens): Abl kinases modulate Syk kinase activation. Expression of constitutively active Abl (AblPP) increased Syk Y346 phosphorylation, whereas the phosphorylation was unaffected in cells expressing kinase inactive form of Abl (AblKR) (XREF_FIG).
8. FGR (Tyrosine-protein kinase Fgr) up-regulates the activity of SYK by phosphorylation.
  Evidence (PMID 21746961; Homo sapiens): Fgr associates with FcεRI and phosphorylates Syk in antigen-stimulated mast cells. The overexpression of Fgr stimulates Syk, Syk dependent signaling molecules, and degranulation in RBL-2H3 cells and BMMCs.
9. LYN (Tyrosine-protein kinase Lyn) up-regulates the activity of SYK by phosphorylation.
  Evidence (PMID 30104977; Homo sapiens): Lyn phosphorylates and activates Syk and LAT.
10. PAK2 (Serine/threonine-protein kinase PAK 2) up-regulates the activity of SYK by phosphorylation.
  Evidence (PMID 14673144; Homo sapiens): This is supported by in vitro studies showing that Pak2 phosphorylates and activates Syk.
11. SYK (Tyrosine-protein kinase SYK) up-regulates the activity of SYK by phosphorylation at Tyr131 (KENLIREyVKQTWNL), Tyr525 (ALRADENyYKAQTHG), Tyr352 (TEVYESPyADPEEIR), Tyr348 (LPMDTEVyESPYADP), Tyr526 (LRADENYyKAQTHGK), Tyr323 (STVSFNPyEPELAPW).
  Evidence (PMID 9820500; Homo sapiens, B-lymphocyte): These represented sites of tyrosine phosphorylation previously identified from the study of in vitro autophosphorylated Syk. Phosphorylation was observed on peptides corresponding to Tyr130, Tyr317, Tyr342, Tyr346, Tyr519, and Tyr520
12. 2-[[7-(3,4-dimethoxyphenyl)-5-imidazo[1,2-c]pyrimidinyl]amino]-3-pyridinecarboxamide (chemical) down-regulates the activity of SYK by chemical inhibition.
  Evidence (PMID 30744170; Homo sapiens, SH-SY5Y cell): The Selective SYK Inhibitor BAY 61-3606 Enhances the Effect of Chemotherapeutic Drugs on Neuroblastoma Cells
13. 6-[[5-fluoro-2-(3,4,5-trimethoxyanilino)-4-pyrimidinyl]amino]-2,2-dimethyl-4H-pyrido[3,2-b][1,4]oxazin-3-one (chemical) down-regulates the activity of SYK by chemical inhibition.
  Evidence (PMID 22037378; in vitro): Our data set represents the most detailed comprehensive assessment of the reactivity of known and clinical kinase inhibitors across the kinome published to date.   The data also show that for at least 15 of the 27 kinases that are the primary, intended targets for the compounds tested and that are represented in the assay panel, selective inhibitors, as assessed by both absolute selectivity across the kinome and selectivity relative to the primary target, are among the 72 tested here.
14. Fostamatinib disodium (chemical) down-regulates SYK by chemical inhibition.
  Evidence (Other; Homo sapiens; Selleck)
15. R406 (chemical) down-regulates SYK by chemical inhibition.
  Evidence (Other; Homo sapiens; Selleck)
16. INPP5D (Phosphatidylinositol 3,4,5-trisphosphate 5-phosphatase 1) down-regulates the activity of SYK by dephosphorylation.
  Evidence (PMID 32323266; Homo sapiens): An adaptor protein Dok-3 mediates the suppressive function of LYN. The Dok-3 phosphorylated by LYN upon BCR stimulation forms a complex with GRB2, which allows it to enter into the signalosome and associate with activation of SHIP protein. This translocation facilitates the efficient inhibition of PLCc2 and SYK from activation, subsequently resulting in the suppression of downstream Ca2+ signaling.
17. PTPN11 (Tyrosine-protein phosphatase non-receptor type 11) down-regulates the activity of SYK by dephosphorylation.
  Evidence (PMID 23182168; Homo sapiens): Another SHP isoform, SHP-2, has been linked to negative regulation of Syk. Syk and LAT are differentially dephosphorylated by SHP-2 and SHP-1, respectively.
18. PTPN6 (Tyrosine-protein phosphatase non-receptor type 6) down-regulates SYK by dephosphorylation.
  Evidence (PMID 10458769; Homo sapiens, T-lymphocyte): We propose that shp1 can dephosphorylate sites in zap-70 and syk that are involved in coupling these kinases to downstream signaling cascades, including erk2 and elements of the il-2 gene.
19. SH2B1 (SH2B adapter protein 1) down-regulates the activity of SYK by dephosphorylation.
  Evidence (PMID 32323266; Homo sapiens, B-lymphocyte): SHP-1 is recruited by the phosphorylated ITIM-bearing receptors such as CD22 and it dephosphorylates proximal BCR signaling molecules such as CD79, SYK, BLNK.
20. CHEK1 (Serine/threonine-protein kinase Chk1) down-regulates SYK by phosphorylation at Ser295 (GIISRIKsYSFPKPG).
  Evidence (PMID 22585575; Homo sapiens): We found that chk1 phosphorylated the tumor suppressor spleen tyrosine kinase (l) (syk[l]) and identified the phosphorylation site at ser295. Furthermore, chk1 phosphorylation of syk(l) promoted its subsequent proteasomal degradation.
21. NEDD4 (E3 ubiquitin-protein ligase NEDD4) destabilizes SYK by polyubiquitination.
  Evidence (PMID 11046148; Homo sapiens): The latent membrane protein (LMP) 2A of Epstein-Barr virus (EBV) is implicated in the maintenance of viral latency and appears to function in part by inhibiting B-cell receptor (BCR) signaling. LMP2A enhances Lyn and Syk ubiquitination in vivo in a fashion that depends on the activity of Nedd4 family members and correlates with destabilization of the Lyn tyrosine kinase. These results suggest that LMP2A serves as a molecular scaffold to recruit both B-cell tyrosine kinases and C2/WW/Hect domain E3 protein-ubiquitin ligases.
22. CBL (E3 ubiquitin-protein ligase CBL) down-regulates the activity of SYK by ubiquitination.
  Evidence (PMID 11742985; Homo sapiens, HEK-293 cell): Intact tyrosine kinase-binding and RING finger domains of Cbl were found to be essential for Syk ubiquitylation in 293T cells and for in vitro Syk ubiquitylation. Altogether, our results support an essential role for Cbl ubiquitin ligase activity in the negative regulation of Syk, and establish that ubiquitylation provides a mechanism of Cbl-mediated negative regulation of cytoplasmic targets.
23. CBL (E3 ubiquitin-protein ligase CBL) down-regulates the quantity of SYK by ubiquitination.
  Evidence (PMID 19081591; Homo sapiens): Thus, c-Cbl specifically downregulates Syk levels in the presence of LMP2A. c-Cbl promoted LMP2A degradation through ubiquitination, specifically degraded the Syk protein tyrosine kinase in the presence of LMP2A, and inhibited LMP2A induction of the EBV lytic cycle
24. CBLB (E3 ubiquitin-protein ligase CBL-B) down-regulates the quantity of SYK by ubiquitination.
  Evidence (PMID 12771181; Homo sapiens): In summary, the studies presented here provide evidence that Cbl-b negatively regulates Syk through ubiquitination. The results presented suggest that Cbl-b ubiquitinates active phosphorylated Syk and thus functions to dampen B cell antigen receptor signaling after signaling is initiated and thus plays a role in the normal down modulation of B cell antigen receptor signaling.